Regulatory module: Module M20.7: pathogenesis
Species: Pseudomonas aeruginosa PAO1
Database: Abasy Atlas
Enriched processes: pathogenesis (GO:0009405, q = 3.9e-06); protein secretion by the type III secretion system (GO:0030254, q = 3.3e-19); regulation of protein secretion (GO:0050708, q = 6.7e-03); negative regulation of protein secretion (GO:0050709, q = 3.6e-02); cellular response to calcium ion (GO:0071277, q = 2.6e-03)
Method: natural decomposition of the regulatory network into locally independent modules

Genes:
- PA4595
- exsC: exoenzyme S synthesis protein C
- exsD: ExsD protein
- exsE: ExsE protein
- pscB: type III export apparatus protein
- pscC: type III secretion outer membrane protein PscC
- pscD: type III export protein PscD
- pscE: type III export protein PscE
- pscF: type III export protein PscF
- pscG: type III export protein PscG
- pscH: type III export protein PscH
- pscI: type III export protein PscI
- pscJ: type III export protein PscJ
- pscL: type III secretion system protein
